Reaction catalysed:
- a beta-D-galactosyl-(1->4)-N-acetyl-beta-D-glucosaminyl derivative + CMP-N-acetyl-beta-neuraminate = an N-acetyl-alpha-neuraminyl-(2->3)-beta-D-galactosyl-(1->4)-N-acetyl-beta-D-glucosaminyl derivative + CMP + H(+)
Rhea reactions: a neolactoside nLc4Cer(d18:1(4E)) + CMP-N-acetyl-beta-neuraminate = a neolactoside IV(3)-alpha-NeuAc-nLc4Cer(d18:1(4E)) + CMP + H(+) (RHEA:18913); a beta-D-galactosyl-(1->4)-N-acetyl-beta-D-glucosaminyl derivative + CMP-N-acetyl-beta-neuraminate = an N-acetyl-alpha-neuraminyl-(2->3)-beta-D-galactosyl-(1->4)-N-acetyl-beta-D-glucosaminyl derivative + CMP + H(+) (RHEA:52316)
Pathways recorded on its proteins:
- Protein modification; protein glycosylation (8)
- Bacterial outer membrane biogenesis; lipooligosaccharide biosynthesis (4)
- Glycolipid biosynthesis (3)
- Glycan metabolism (1)

Swiss-Prot proteins (19 in 11 organisms):
- Bos taurus (Bovine): ST3GAL6 (Q6H8M7)
- Haemophilus influenzae (strain ATCC 51907 / DSM 11121 / KW20 / Rd): lsgB (Q48211)
- Homo sapiens (Human): ST3GAL6 (Q9Y274), ST3GAL4 (Q11206), ST3GAL3 (Q11203)
- Mus musculus (Mouse): St3gal6 (Q8VIB3), St3gal4 (Q91Y74), St3gal3 (P97325)
- Neisseria gonorrhoeae: lst (P72074)
- Neisseria meningitidis serogroup A / serotype 4A (strain DSM 15465 / Z2491): lst (Q9JUV5)
- Neisseria meningitidis serogroup B (strain ATCC BAA-335 / MC58): lst (P72097)
- Pan troglodytes (Chimpanzee): ST3GAL6 (Q6KB54), ST3GAL4 (P61130), ST3GAL3 (P61132)
- Pasteurella multocida: Pm0188 (Q15KI8)
- Pongo abelii (Sumatran orangutan) (Pongo pygmaeus abelii): ST3GAL6 (Q5RE85)
- Rattus norvegicus (Rat): St3gal6 (P61943), St3gal4 (P61131), St3gal3 (Q02734)

This is EC 2.4.3.6, N-acetyllactosaminide alpha-2,3-sialyltransferase.
Other names: alpha2->3 sialyltransferase; cytidine monophosphoacetylneuraminate-beta-galactosyl(1->4)acetylglucosaminide alpha2->3-sialyltransferase; neolactotetraosylceramide alpha-2,3-sialyltransferase
Class: Transferases (EC 2.-.-.-) > Glycosyltransferases (EC 2.4.-.-) > Sialyltransferases (EC 2.4.3.-)
Comments:
- The enzyme recognizes the sequence beta-D-galactosyl-(1->4)-N-acetyl-D-glucosaminyl (known as type 2 histo-blood group precursor disaccharide) in non-reducing termini of glycan moieties in glycoproteins and glycolipids.
- The enzyme from chicken brain was shown to act on neolactotetraosylceramide, producing ganglioside LM1.
- Formerly EC 2.4.99.6.
